setanaxib
Homo sapiens, Comparative Toxicogenomics Database, MeSH C576694

Interactions in context:
- setanaxib inhibits the reaction [Arsenic Trioxide results in decreased phosphorylation of AKT1 protein] (PMID 32305283)
- setanaxib inhibits the reaction [Particulate Matter results in increased expression of AKT1 mRNA] (PMID 34708887)
- setanaxib inhibits the reaction [Particulate Matter results in increased phosphorylation of AKT1 protein] (PMID 34708887)
- setanaxib inhibits the reaction [Colistin results in increased activity of CASP3 protein] (PMID 35378205)
- setanaxib inhibits the reaction [Colistin results in increased activity of CASP9 protein] (PMID 35378205)
- setanaxib inhibits the reaction [torcetrapib results in increased expression of CYP11B1 mRNA] (PMID 25617244)
- setanaxib inhibits the reaction [anacetrapib results in increased expression of CYP11B2 mRNA] (PMID 25617244)
- setanaxib inhibits the reaction [torcetrapib results in increased expression of CYP11B2 mRNA] (PMID 25617244)
- setanaxib inhibits the reaction [Particulate Matter results in increased expression of ICAM1 protein] (PMID 34708887)
- setanaxib inhibits the reaction [Particulate Matter results in decreased expression of IL10 protein] (PMID 34708887)
- setanaxib inhibits the reaction [Particulate Matter results in increased expression of IL18 protein] (PMID 34708887)
- setanaxib inhibits the reaction [Particulate Matter results in increased expression of IL1B protein] (PMID 34708887)
- setanaxib inhibits the reaction [Arsenic Trioxide results in increased phosphorylation of MAPK1 protein] (PMID 32305283)
- setanaxib inhibits the reaction [Arsenic Trioxide results in increased phosphorylation of MAPK3 protein] (PMID 32305283)
- setanaxib inhibits the reaction [Particulate Matter results in decreased expression of NOS3 mRNA] (PMID 34708887)
- setanaxib inhibits the reaction [anacetrapib results in increased expression of NR3C1 mRNA] (PMID 25617244)
- setanaxib inhibits the reaction [torcetrapib results in increased expression of NR3C1 mRNA] (PMID 25617244)
- setanaxib inhibits the reaction [anacetrapib results in increased expression of NR3C2 mRNA] (PMID 25617244)
- setanaxib inhibits the reaction [dalcetrapib results in increased expression of NR3C2 mRNA] (PMID 25617244)
- setanaxib inhibits the reaction [torcetrapib results in increased expression of NR3C2 mRNA] (PMID 25617244)
- setanaxib inhibits the reaction [torcetrapib results in increased expression of PPARG mRNA] (PMID 25617244)
- setanaxib inhibits the reaction [torcetrapib results in increased expression of RARRES2 mRNA] (PMID 25617244)
- setanaxib inhibits the reaction [Particulate Matter results in increased expression of SELP protein] (PMID 34708887)
- setanaxib inhibits the reaction [anacetrapib results in increased expression of STAR mRNA] (PMID 25617244)
- setanaxib inhibits the reaction [torcetrapib results in increased expression of STAR mRNA] (PMID 25617244)
- setanaxib inhibits the reaction [Particulate Matter results in increased expression of VCAM1 protein] (PMID 34708887)

Effects on cell and tissue processes:
- setanaxib inhibits the reaction [[Paraquat co-treated with Maneb] results in decreased cell growth], in Dopaminergic Neurons, Cell Line, Tumor (PMID 30797899)
- setanaxib inhibits the reaction [Arsenic Trioxide results in decreased cellular metabolic process], in K562 Cells (PMID 32305283)
- setanaxib inhibits the reaction [Hydrogen Peroxide results in increased negative regulation of lysosome organization], in Neural Stem Cells, Cell Line, Tumor, Lysosomes (PMID 30229906)
- setanaxib inhibits the reaction [[Hydrogen Peroxide results in increased negative regulation of lysosome organization] which results in increased negative regulation of sequestering of zinc ion], in Neural Stem Cells, Cell Line, Tumor, Lysosomes (PMID 30229906)
- setanaxib inhibits the reaction [Hydrogen Peroxide results in increased negative regulation of mitochondrion organization], in Neural Stem Cells, Cell Line, Tumor, Mitochondria (PMID 30229906)
- setanaxib inhibits the reaction [anacetrapib results in increased positive regulation of aldosterone biosynthetic process], in Adipocytes, Cell Line (PMID 25617244)
- setanaxib inhibits the reaction [torcetrapib results in increased positive regulation of aldosterone biosynthetic process], in Adipocytes, Cell Line (PMID 25617244)
- setanaxib inhibits the reaction [Colistin results in increased positive regulation of apoptotic process], in A549 Cells (PMID 35378205)
- setanaxib inhibits the reaction [Hydrogen Peroxide results in increased positive regulation of cell death], in Neural Stem Cells, Cell Line, Tumor, Mitochondria (PMID 30229906)
- setanaxib inhibits the reaction [Colistin results in increased positive regulation of reactive oxygen species biosynthetic process], in A549 Cells, Mitochondria (PMID 35378205)
- setanaxib inhibits the reaction [Hydrogen Peroxide results in increased positive regulation of reactive oxygen species biosynthetic process], in Neural Stem Cells, Cell Line, Tumor, Mitochondria (PMID 30229906)
- setanaxib inhibits the reaction [hydroquinone results in increased positive regulation of reactive oxygen species biosynthetic process], in U937 Cells (PMID 35302183)
- setanaxib inhibits the reaction [Hydrogen Peroxide results in increased positive regulation of sequestering of zinc ion], in Neural Stem Cells, Cell Line, Tumor, Mitochondria (PMID 30229906)
